Participants:
- 1,2,3-(4Z,7Z,10Z,13Z,16Z,19Z-docosahexaenoyl)-glycerol [1,2,3-tricervonoylglycerol]: CHEBI:147311; formula C69H98O6, charge 0; SMILES CC/C=C\C/C=C\C/C=C\C/C=C\C/C=C\C/C=C\CCC(=O)OCC(COC(=O)CC/C=C\C/C=C\C/C=C\C/C=C\C/C=C\C/C=C\CC)OC(=O)CC/C=C\C/C=C\C/C=C\C/C=C\C/C=C\C/C=C\CC
- H2O [water]: CHEBI:15377; formula H2O, charge 0; SMILES O
- 1,2-di-(4Z,7Z,10Z,13Z,16Z,19Z-docosahexaenoyl)-glycerol [1,2-dicervonoylglycerol]: CHEBI:228170; formula C47H68O5, charge 0; SMILES CC/C=C\C/C=C\C/C=C\C/C=C\C/C=C\C/C=C\CCC(=O)OCC(CO)OC(=O)CC/C=C\C/C=C\C/C=C\C/C=C\C/C=C\C/C=C\CC
- (4Z,7Z,10Z,13Z,16Z,19Z)-docosahexaenoate: CHEBI:77016; formula C22H31O2, charge -1; SMILES CC/C=C\C/C=C\C/C=C\C/C=C\C/C=C\C/C=C\CCC(=O)[O-]
- H(+) [hydron]: CHEBI:15378; formula H, charge 1; SMILES [H+]
Reaction SMILES (left to right): CC/C=C\C/C=C\C/C=C\C/C=C\C/C=C\C/C=C\CCC(=O)OCC(COC(=O)CC/C=C\C/C=C\C/C=C\C/C=C\C/C=C\C/C=C\CC)OC(=O)CC/C=C\C/C=C\C/C=C\C/C=C\C/C=C\C/C=C\CC.[H]O[H]>>CC/C=C\C/C=C\C/C=C\C/C=C\C/C=C\C/C=C\CCC(=O)OCC(CO)OC(=O)CC/C=C\C/C=C\C/C=C\C/C=C\C/C=C\C/C=C\CC.CC/C=C\C/C=C\C/C=C\C/C=C\C/C=C\C/C=C\CCC(=O)[O-].[H+]
Status: approved, chemically balanced.

Enzymes curated in Swiss-Prot (3 proteins, 3 organisms):
- Mus musculus (Mouse): Daglb, Diacylglycerol lipase-beta (Q91WC9; experimental; PMID:31991095)
- Homo sapiens (Human): DAGLB, Diacylglycerol lipase-beta (Q8NCG7; by similarity)
- Rattus norvegicus (Rat): Daglb, Diacylglycerol lipase-beta (P0C1S9; by similarity)

Literature: PMID:31991095

These participants make up RHEA:63436: 1,2,3-(4Z,7Z,10Z,13Z,16Z,19Z-docosahexaenoyl)-glycerol + H2O = 1,2-di-(4Z,7Z,10Z,13Z,16Z,19Z-docosahexaenoyl)-glycerol + (4Z,7Z,10Z,13Z,16Z,19Z)-docosahexaenoate + H(+)
Gene Ontology function: GO:0004806 triacylglycerol lipase activity
Specific form of: a triacylglycerol + H2O = a 1,2-diacylglycerol + a fatty acid + H(+) (RHEA:35667)
